N-(1,3-benzodioxol-5-ylmethyl)-4-(4-benzofuro[3,2-d]pyrimidinyl)-1-piperazinecarbothioamide
Type: chemical
Organism: Homo sapiens
Identifier: CHEBI:91389

Targets:
1. N-(1,3-benzodioxol-5-ylmethyl)-4-(4-benzofuro[3,2-d]pyrimidinyl)-1-piperazinecarbothioamide (chemical) down-regulates KIT by chemical inhibition. Other
2. N-(1,3-benzodioxol-5-ylmethyl)-4-(4-benzofuro[3,2-d]pyrimidinyl)-1-piperazinecarbothioamide (chemical) down-regulates PDGFRA by chemical inhibition. Other